SPy1285 regulon
Streptococcus suis 05ZYH33, RegPrecise 3

Biological process: Transport
Regulator family: GntR/Others
Regulator locus tag: SSU05_0541
Regulog: SPy1285 - Streptococcaceae
Regulator type: Transcription factor
Regulation mode: repressor
Size: 10 genes in 3 operons
Method: comparative genomics reconstruction; positions are relative to the first gene's start codon

Regulated operons:
- SAG0280-SAG0281. Site: TTGTACTAATTCAGCAGTATAA at -124 (score 5). Genes: SAG0280 (SSU05_0748): ABC-type multidrug transport system, ATPase component; SAG0281 (SSU05_0747): ABC transporter permease protein.
- SPy1285-SPy1286-SPy1287. Site: TTGTATTATTAAGATAAGACAT at -48 (score 5.9). Genes: SPy1285 (SSU05_0541): Predicted transcriptional regulator, GntR family; SPy1286 (SSU05_0540): Predicted ABC transporter, ATP-binding protein 1; SPy1287 (SSU05_0539): Predicted ABC transporter, ATP-binding protein 2.
- SPy0836-SPy0837-SPy0837-SPy0838-SPy0838. Site: GTGTATTATATAGACAACACAA at -28 (score 5.9). Genes: SPy0836 (SSU05_0513): Predicted ABC transporter, periplasmic protein; SPy0837 (SSU05_0514): Predicted ABC transporter, ATP-binding protein; SPy0837 (SSU05_0515): Predicted ABC transporter, ATP-binding protein; SPy0838 (SSU05_0516): Predicted ABC transporter, permease protein; SPy0838 (SSU05_0517): Predicted ABC transporter, permease protein.
